Operon: can
Species: Escherichia coli K-12 MG1655
Database: RegulonDB 14.5
Location: 142008-142670, reverse strand
Promoter sequences: the transcription start is the capital letter

Genes in order:
1. can (b0126): carbonic anhydrase 2

Transcription units:
- can, from promoter canp2 (sigma32), start -33 from can, sequence ttacgttcttacactttatctgtggtttaaatcgtcccggagttgccctatattagccaaAcgtaattatttggttacagg. Weak evidence, PMID 16818608.
- can, from promoter canp (sigma70), start -33 from can, sequence ttacgttcttacactttatctgtggtttaaatcgtcccggagttgccctatattagccaaAcgtaattatttggttacagg. Weak evidence, PMID 16818608.
